Prostaglandin E2 (PGE2)-mediated immunometabolic regulation in adipose tissue macrophages
Immunometabolic Crosstalk in Adipose Tissue Remodeling: Mechanisms and Therapeutic Perspectives. Yeonho Son, et al. J Obes Metab Syndr. 2025 Oct 30;34(4). PMC12583787, F4

Prostaglandin E2 (PGE2)-mediated immunometabolic regulation in adipose tissue macrophages. Under lipolytic conditions, fatty acids are released from triglyceride (TG) hydrolysis and converted into arachidonic acid (AA) by cytosolic phospholipase A2 (cPLA2). AA is further metabolized to PGE2 via cyclooxygenases (COX1/2) in both adipocytes and macrophages. PGE2 engages prostaglandin E2 receptor 3 (EP3) and prostaglandin E2 receptor 4 (EP4) receptors, triggering distinct signaling pathways. EP3 coupling to Gαi suppresses adenylyl cyclase (AC), reducing cyclic adenosine monophosphate (cAMP)-protein kinase A (PKA) activity and limiting Sp1 transcription factor (SP1) phosphorylation. Lack of phosphorylated SP1 fails to induce DNA methyltransferases 1/3a (DNMT1/3a) expression, resulting in secreted protein acidic and cysteine rich (SPARC) promoter hypomethylation and sustained SPARC transcription, which influences adipogenesis through the Wnt/β-catenin pathway. Conversely, PGE2-EP4 signaling activates Gαs, stimulating AC and promoting an anti-inflammatory macrophage niche with enhanced recruitment. In cooperation with specialized pro-resolving mediators (SPMs) such as resolvins (RvDs) and maresins (MaRs), EP4 additionally engages Gi and phosphoinositide 3-kinase (PI3K) signaling, supporting a pro-phagocytic macrophage phenotype. β-AR, beta-adrenergic receptor; ATGL, adipose triglyceride lipase; HSL, hormone-sensitive lipase; MGL, monoacylglycerol lipase; FFA, free fatty acid

Text mining of the figure suggests these Homo sapiens genes: MT-CO1, SP1, SPARC, DNMT1, MT-CO2
